Target: RAB3GAP2
Organism: Homo sapiens
Identifier: Q9H2M9
Protein name: Rab3 GTPase-activating protein non-catalytic subunit

Regulation collected from pathway and interaction resources:
1. FOXP3 (Forkhead box protein P3) regulates transcription of RAB3GAP2 [HTRIdb; PMID 20554955]
2. Binding partners, no direction known: GABARAPL1 [SPIKE; PMID 20562859]; MAP1LC3A [SPIKE; PMID 20562859]

Intercellular roles and location: intracellular